Organism: Mus musculus

Receptors in cell-cell communication lists:
1. Acvr2a (Activin receptor type-2A): listed by Cain 2020, CellTalkDB; PMID 28465413
2. Acvr2b (Activin receptor type-2B): listed by Cain 2020, CellTalkDB; PMID 28465413
3. Bmpr1a (Bone morphogenetic protein receptor type-1A): listed by Cain 2020, CellTalkDB; PMID 28465413
4. Bmpr1b (Bone morphogenetic protein receptor type-1B): listed by Cain 2020, CellTalkDB; PMID 15621726
5. Bmpr2 (Bone morphogenetic protein receptor type-2): listed by Cain 2020, CellTalkDB; PMID 28465413
6. Abl1 (Tyrosine-protein kinase ABL1): listed by Ding 2016
7. Acvr1 (Activin receptor type-1): listed by Cain 2020
8. Acvr1+Acvr2a: listed by CellChatDB v2; BMP signalling; secreted signaling; KEGG: mmu04350; PMID 26893264
9. Acvr1+Acvr2b: listed by CellChatDB v2; BMP signalling; secreted signaling; KEGG: mmu04350; PMID 26893264
10. Acvr1+Bmpr2: listed by CellChatDB v2; BMP signalling; secreted signaling; KEGG: mmu04350; PMID 26893264
11. Bmpr1a+Acvr2a: listed by CellChatDB v2; BMP signalling; secreted signaling; KEGG: mmu04350; PMID 26893264
12. Bmpr1a+Acvr2b: listed by CellChatDB v2; BMP signalling; secreted signaling; KEGG: mmu04350; PMID 26893264
13. Bmpr1a+Bmpr2: listed by CellChatDB v2; BMP signalling; secreted signaling; KEGG: mmu04350; PMID 26893264
14. Bmpr1b+Acvr2a: listed by CellChatDB v2; BMP signalling; secreted signaling; KEGG: mmu04350; PMID 26893264
15. Bmpr1b+Acvr2b: listed by CellChatDB v2; BMP signalling; secreted signaling; KEGG: mmu04350; PMID 26893264
16. Bmpr1b+Bmpr2: listed by CellChatDB v2; BMP signalling; secreted signaling; KEGG: mmu04350; PMID 26893264
17. Fyn (Tyrosine-protein kinase Fyn): listed by Ding 2016
18. Tgfbr2 (TGF-beta receptor type-2): listed by CellTalkDB; PMID 28465413

Ligand: Bmp8b
Protein name: Bone morphogenetic protein 8B